# Fgf2
Organism: Mus musculus
Protein name: Fibroblast growth factor 2

Receptors in cell-cell communication lists:
Fgfr1 (Fibroblast growth factor receptor 1): listed by Baccin 2020, Cain 2020, CellChatDB v2, CellTalkDB, ConnectomeDB2025, Ding 2016, LIANA mouse consensus, NicheNet v1, OmniPath ligrecextra, Skelly 2018, Yuzwa 2016; FGF signalling; secreted signaling; inferred from the human pair; stimulation; Cytokine; secreted ligand; curators' verdict: not expressed; PMID 4393358, 23403721, 10821861, 10950949, 21914781, 24509440, 1722683, 15096041, 9174056, 11030354, 16597617, 10574979, 7730326, 14613973, 17145710, 1709094, 7520751, 8868466, 10490103, 25772309, 23597563, 14505356, 16829530, 11786412, 26267536, 23597562, 1697263, 19696444, 8609172, 8692946, 19627396, 17086194, 10748122
Fgfr2 (Fibroblast growth factor receptor 2): listed by Baccin 2020, Cain 2020, CellChatDB v2, CellTalkDB, ConnectomeDB2025, Ding 2016, LIANA mouse consensus, NicheNet v1, Skelly 2018, Yuzwa 2016; FGF signalling; secreted signaling; inferred from the human pair; Cytokine; secreted ligand; curators' verdict: not expressed; PMID 4393358, 10950949, 24563485, 16597617, 23403721, 8663044
Fgfr3 (Fibroblast growth factor receptor 3): listed by Baccin 2020, Cain 2020, CellChatDB v2, CellTalkDB, ConnectomeDB2025, Ding 2016, LIANA mouse consensus, NicheNet v1, Skelly 2018, Yuzwa 2016; FGF signalling; secreted signaling; inferred from the human pair; Cytokine; secreted ligand; curators' verdict: not expressed; PMID 4393358, 16597617, 31203572, 29866768, 30343534, 10574949, 21894939
Fgfr4 (Fibroblast growth factor receptor 4): listed by Baccin 2020, Cain 2020, CellChatDB v2, CellTalkDB, ConnectomeDB2025, Ding 2016, LIANA mouse consensus, NicheNet v1, Skelly 2018, Yuzwa 2016; FGF signalling; secreted signaling; inferred from the human pair; Cytokine; secreted ligand; curators' verdict: not expressed; PMID 4393358, 20547770, 16597617, 10950949, 8530375
Fgfrl1 (Fibroblast growth factor receptor-like 1): listed by Baccin 2020, Cain 2020, CellTalkDB, ConnectomeDB2025, LIANA mouse consensus, NicheNet v1, OmniPath ligrecextra, Skelly 2018, Yuzwa 2016; inferred from the human pair; predicted; Cytokine; secreted ligand; curators' verdict: not expressed; PMID 11418238
Nrp1 (Neuropilin-1): listed by Baccin 2020, Cain 2020, CellTalkDB, ConnectomeDB2025, LIANA mouse consensus, NicheNet v1, OmniPath ligrecextra, Skelly 2018, Yuzwa 2016; inferred from the human pair; predicted; stimulation; Cytokine; secreted ligand; curators' verdict: not expressed; PMID 22948112, 23667176, 15695515
Sdc4 (Syndecan-4): listed by Baccin 2020, Cain 2020, CellTalkDB, ConnectomeDB2025, LIANA mouse consensus, NicheNet v1, OmniPath ligrecextra, Skelly 2018, Yuzwa 2016; inferred from the human pair; stimulation; Cytokine; secreted ligand; curators' verdict: not expressed; PMID 10911369, 22307630, 15226395, 11889131, 15226297, 8621465, 9012653, 16982797, 8609172, 20382221, 9556568
Gpc4 (Glypican-4): listed by Baccin 2020, Cain 2020, CellTalkDB, ConnectomeDB2025, LIANA mouse consensus, NicheNet v1, OmniPath ligrecextra, Skelly 2018; inferred from the human pair; predicted; Cytokine; secreted ligand; curators' verdict: not expressed; PMID 11066092
Sdc1 (Syndecan-1): listed by Baccin 2020, Cain 2020, CellTalkDB, ConnectomeDB2025, LIANA mouse consensus, NicheNet v1, OmniPath ligrecextra, Skelly 2018; inferred from the human pair; predicted; Cytokine; secreted ligand; curators' verdict: not expressed; PMID 9462693, 15226297, 16982797, 1969657, 19802384, 8609172, 8621465
Sdc2 (Syndecan-2): listed by Baccin 2020, Cain 2020, CellTalkDB, ConnectomeDB2025, LIANA mouse consensus, NicheNet v1, OmniPath ligrecextra, Skelly 2018; inferred from the human pair; stimulation; Cytokine; secreted ligand; curators' verdict: not expressed; PMID 12761845, 11015614, 7524669, 16982797, 8609172, 8621465, 20382221
Sdc3 (Syndecan-3): listed by Baccin 2020, Cain 2020, CellTalkDB, ConnectomeDB2025, LIANA mouse consensus, NicheNet v1, OmniPath ligrecextra, Skelly 2018; inferred from the human pair; predicted; Cytokine; secreted ligand; curators' verdict: not expressed; PMID 8344959, 16982797
Cd44 (CD44 antigen): listed by Baccin 2020, Cain 2020, CellTalkDB, ConnectomeDB2025, LIANA mouse consensus, NicheNet v1, Skelly 2018; inferred from the human pair; predicted; Cytokine; secreted ligand; curators' verdict: not expressed; PMID 23264596, 7532176
Itgb3 (Integrin beta-3): listed by CellTalkDB, ConnectomeDB2025, LIANA mouse consensus; inferred from the human pair; PMID 28302677
Itgav (Integrin alpha-V): listed by CellTalkDB, ConnectomeDB2025; inferred from the human pair; PMID 23389628, 28302677
Lyve1 (Lymphatic vessel endothelial hyaluronic acid receptor 1): listed by CellTalkDB, ConnectomeDB2025; inferred from the human pair; PMID 23264596
Vtn (Vitronectin): listed by NicheNet v1, Yuzwa 2016; predicted
A0A0J9YUX1: listed by OmniPath ligrecextra; stimulation; PMID 22298955, 10574949, 15780951, 25772309, 8663044, 16597617, 9045692
A0A0R4IZY3: listed by OmniPath ligrecextra; stimulation; PMID 25772309, 8530375, 8663044, 1385111, 10950949, 16597617, 7680645
A2APM2: listed by OmniPath ligrecextra; PMID 7532176
Csnk2a1 (Casein kinase II subunit alpha): listed by Ding 2016
Csnk2a2 (Casein kinase II subunit alpha'): listed by Ding 2016
Csnk2b (Casein kinase II subunit beta): listed by Ding 2016
Cspg4 (Chondroitin sulfate proteoglycan 4): listed by ConnectomeDB2025; inferred from the human pair; PMID 23124902
E9QK53: listed by OmniPath ligrecextra; stimulation; PMID 16597617, 17145710, 10830168, 18332103, 33961781, 11390973, 25772309, 8663044, 17981115, 26267536, 1697263, 10950949, 23331499, 11121055, 7687739
Glg1 (Golgi apparatus protein 1): listed by NicheNet v1; predicted
Gpc1 (Glypican-1): listed by NicheNet v1; predicted
Kit (Mast/stem cell growth factor receptor Kit): listed by CellTalkDB; PMID 22645180
Notch1 (Neurogenic locus notch homolog protein 1): listed by CellTalkDB; PMID 11466430
Pik3cb (Phosphatidylinositol 4,5-bisphosphate 3-kinase catalytic subunit beta isoform): listed by NicheNet v1; predicted
Ptprz1 (Receptor-type tyrosine-protein phosphatase zeta): listed by CellTalkDB; PMID 9705269
Tgfbr3 (Transforming growth factor beta receptor type 3): listed by ConnectomeDB2025; inferred from the human pair; PMID 24216509